Glutathione biosynthesis in Pseudoalteromonas translucida (strain TAC 125)

Class: Sulfur metabolism

Sub-pathway: glutathione from L-cysteine and L-glutamate
Step 1 of 2: Glutamate--cysteine ligase, gene gshA (PSHAa0937), UniProt Q3IEB7, EC 6.3.2.2
  L-cysteine + L-glutamate + ATP = gamma-L-glutamyl-L-cysteine + ADP + phosphate + H(+) [RHEA:13285]
  Evidence for the pathway: by sequence model
